Reaction: tryprostatin B,[reduced NADPH---hemoprotein reductase]:oxygen oxidoreductase (6-hydroxytryprostatin B-forming)
KEGG reaction R10321

Equation:
Tryprostatin B + [Reduced NADPH---hemoprotein reductase] + Oxygen <=> 6-Hydroxytryprostatin B + [Oxidized NADPH---hemoprotein reductase] + H2O

Compounds:
- H2O (C00001, H2O)
- Oxygen (C00007, O2)
- [Reduced NADPH---hemoprotein reductase] (C03024)
- [Oxidized NADPH---hemoprotein reductase] (C03161)
- Tryprostatin B (C20512, C21H25N3O2)
- 6-Hydroxytryprostatin B (C20513, C21H25N3O3)

Substrate-product pairs:
- Tryprostatin B / 6-Hydroxytryprostatin B (RC00490)

Pathways:
- Staurosporine biosynthesis (map00404)
- Metabolic pathways (map01100)
- Biosynthesis of secondary metabolites (map01110)

Modules:
- Fumitremorgin alkaloid biosynthesis, tryptophan + proline => fumitremorgin C/A (M00786)

Enzymes:
- tryprostatin B 6-hydroxylase (EC 1.14.14.118)
- Transferred to 1.14.14.118 (EC 1.14.13.176)

Orthologs:
- tryprostatin B 6-hydroxylase (FTMC, CYP5076C, K17475)

Cross-references:
- RHEA: 35958
